Possible Homo sapiens genes, matched automatically to the figure's text: LINC00662, IGF2BP3, GTF2B, ITGA1, SRC

Caption: Schematic model on the role of Linc00662 in regulating PC malignant progression through the GTF2B-ITGA1-FAK pathway. This study proposes a novel regulatory mechanism of Linc00662 in oncogene activation in PC. Linc00662 activates the transcription of ITGA1 by recruiting GTF2B in a m6A-dependent manner and promotes PC cell proliferation, invasion, and migration, which partly relies on the activation of focal adhesions through the ITGA1-FAK-Erk pathway. And Y15 treatment inhibits autophosphorylation of FAK and obviously represses tumor progression of Linc00662-overexpressing PC cells. Abbreviations: PC: pancreatic cancer, GTF2B: general transcription factor II-B, ITGA1: integrin alpha-1, m6A: N6-methyladenosine.
Paper: Linc00662 m6A promotes the progression and metastasis of pancreatic cancer by activating focal adhesion through the GTF2B-ITGA1-FAK pathway. Shuo Zhang, et al. Am J Cancer Res. 2023;13(5):1718-1743. PMC10244093, F9
Pathway figure: Linc00662 m6A promotes the progression and metastasis of pancreatic cancer by activating focal adhesion through the GTF2B-ITGA1-FAK pathway
